iEKO11_1354: Extracellular exchange
Organism: Escherichia coli KO11FL
384 reactions.

Boundary reactions, extracellular space, leaves the system: Chloramphenicol; CMP; Core oligosaccharide lipid A; Core oligosaccharide lipid A diphosphate; Coprogen; Coprogen unloaded (no Fe(III)); L-Carnitine; D-Carnitine; Cytosine; Cu+; Hydrogen cyanide; Cyanate; D-Cysteine; L-Cysteine; D-Gluconate; D-Glucarate; D-Glucuronate; Cytidine; D-Glucuronate 1-phosphate; L-Glutamine; Deoxyadenosine; L-Glutamate; Glycine; (R)-Propane-1,2-diol; (S)-Propane-1,2-diol; 1,4-alpha-D-glucan; 1,5-Diaminopentane; 2',3'-Cyclic AMP; D-Glyceraldehyde; Glycine betaine; Glycerol; (R)-Glycerate; Glycerol 2-phosphate; Glycerol 3-phosphate; Glycolate; GMP; Guanosine; Oxidized glutathione; Reduced glutathione; GTP; 2',3'-Cyclic CMP; 2',3'-Cyclic GMP; 2',3'-Cyclic UMP; 2,3-diaminopropionate; Meso-2,6-Diaminoheptanedioate; Guanine; DAMP; Hydrogen; 2-Dehydro-3-deoxy-D-gluconate; 3,4-Dihydroxyphenylacetaldehyde; 3 AMP; 3 CMP; Guanosine 3 phosphate; Hydrogen peroxide; 3-hydroxycinnamic acid; Decanoate (n-C10:0); 3-Hydroxypropanoate; Hydrogen sulfide; Hepta-acylated core oligosaccharide lipid A (E. coli); Hepta-acylated KDO(2)-lipid (A); Hexadecanoate (n-C16:0); 3-(3-hydroxy-phenyl)propionate; 3 UMP; 4-Aminobutanoate; 4-Hydroxyphenylacetaldehyde; 5-Dehydro-D-gluconate; 5-Methylthio-D-ribose; Hexadecenoate (n-C16:1); Mercury charged 2; L-Histidine; L-alanine-D-glutamate; DCMP; L-alanine-D-glutamate-meso-2,6-diaminoheptanedioate; L-alanine-D-glutamate-meso-2,6-diaminoheptanedioate-D-alanine; L-Homoserine; Hexanoate (n-C6:0); L-alanine-L-glutamate; Deoxycytidine; Acetate; Hypoxanthine; Acetoacetate; Dodecanoate (n-C12:0); Acetaldehyde; L-Idonate; L-Isoleucine; N-Acetyl-D-galactosamine; DGMP; IMP; Indole; N-Acetyl-D-galactosamine 1-phosphate; Myo-Inositol; Deoxyguanosine; Inosine; N-Acetyl-D-glucosamine; Dihydroxyacetone; N-Acetyl-D-glucosamine 1-phosphate; N-Acetyl-D-mannosamine; N-Acetylmuramate; N-Acetylneuraminate; Isethionic acid; KDO(2)-lipid IV(A); D-Lactate; L-Lactate; 4-Amino-4-deoxy-L-arabinose modified core oligosaccharide lipid A; O-Acetyl-L-serine; Adenine; Lactose; DIMP C10H12N4O7P; L-Leucine; Adenosine; Adenosylcobalamin; KDO(2)-lipid (A); Cold adapted KDO(2)-lipid (A); Deoxyinosine; Lipoate; Silver; Agmatine; L-Lysine; 2-Oxoglutarate; Dimethyl sulfide; Beta-Alanine; D-Alanine; L-Lyxose; D-Malate; Dimethyl sulfoxide; L-Malate; L-Alanine; D-Alanyl-D-alanine; Maltose; D-Allose; Dopamine; Allantoin; AMP; N-Acetyl-D-glucosamine(anhydrous)N-Acetylmuramic acid; L-Arabinose; Maltohexaose; Maltopentaose; Maltotriose; Maltotetraose; D-Mannose; Arbutin; Aerobactin minus Fe3; Doxorubicin; Aerobactin; L-Arginine; D-Mannose 6-phosphate; 2(alpha-D-Mannosyl)-D-glycerate; L-Ascorbate; Melibiose; DTMP.

Boundary reactions, extracellular space, leaves the system: L-Asparagine; Arsenite; Methanol; DUMP; D-Methionine; L-Methionine; L-Aspartate; Deoxyuridine; Biotin; L-methionine-R-sulfoxide; L-Methionine Sulfoxide; Butyrate (n-C4:0); (enterobacterial common antigen)x4 core oligosaccharide lipid A; Butanesulfonate; Minocycline; Cobinamide; Phosphoethanolamine KDO(2)-lipid (A); Cadmium; Cys Gly; Myo-Inositol hexakisphosphate; S-Methyl-L-methionine; D-Mannitol; Choline; N,N'-diacetylchitobiose; Methanesulfonate; Enterochelin; Nitrous oxide; Citrate; Ethanolamine; Nicotinate; Ethanesulfonate; Ethanol; NMN; D-Fructose 6-phosphate; Nitric oxide; L-Valine; Nitrite; Formaldehyde; Nitrate; Xanthine; Xanthosine 5'-phosphate; Novobiocin; (O16 antigen)x4 core oligosaccharide lipid A; Xanthosine; D-Xylose; L-Xylulose; Superoxide anion; Octadecanoate (n-C18:0); Octadecenoate (n-C18:1); Octanoate (n-C8:0); Ornithine; Orotate; Phenylacetaldehyde; Phenethylamine; L-Phenylalanine; Protoheme; (R)-Pantothenate; Propionate (n-C3:0); Propanal; Fe(III)dicitrate; Phenylpropanoate; Phosphonate; Ferric 2,3-dihydroxybenzoylserine; L-Proline; L-Prolinylglycine; Psicoselysine; O-Phospho-L-serine; Putrescine; Fe(III)hydroxamate; Pyridoxamine; Pyridoxal; Pyridoxine; Pyruvate; Fe(III)hydoxamate, unloaded; Quinate; Ferrichrome; Alpha-D-Ribose 5-phosphate; Ferrichrome minus Fe(III); Rifampin; Fe-enterobactin; D-Ribose; L-Rhamnose; D-Sorbitol; D-Serine; L-Serine; Shikimate; Generic ferrioxamine-Fe-III; Sulfur dioxide; Sulfite; Spermidine; Ferroxamine minus Fe(3); Succinate; Sucrose; Sulfoacetate; D-tartrate; Formate; L-tartrate; Taurine; Thiocyanate; Thiamin; L-Threonine; L-Threonine O-3-phosphate; Thymine; Thymidine; D-Fructose; Trimethylamine; Trimethylamine N-oxide; Trehalose; L-Tryptophan; Fructoselysine; Thiosulfate; Tetradecanoate (n-C14:0); Tetradecenoate (n-C14:1); D-Fructuronate; Tetracycline; Tyramine; L-Tyrosine; Phosphotyrosine; L-Fucose; UDP-N-acetyl-D-glucosamine; UDP-N-acetyl-D-galactosamine; UDPglucose; Fumarate; UDPgalactose; Fusidic acid; UDP-D-glucuronate; UMP; Uracil; D-Glucose 1-phosphate; Urea; Uridine; Sn-Glycero-3-phosphocholine; Sn-Glycero-3-phosphoethanolamine; Glycerophosphoglycerol; Sn-Glycero-3-phospho-1-inositol; Glycerophosphoserine; D-Glucose 6-phosphate; D-Galactose; Beta D-Galactose; Alpha-D-Galactose 1-phosphate; D-Galactarate; D-Galactonate; L-Galactonate; Galactitol; D-Galacturonate; D-Glucosamine; D-Glucosamine 6-phosphate; Gamma-butyrobetaine; GDP; Ferrioxamine-B-fe.

Boundary reactions, extracellular space, leaves the system: 4-Hydroxyphenylacetate; 4-Aminobenzoate; 2-3-dihydroxybenzoylserine trimer-Fe-III; Cis-Aconitate; Deoxyribose; Salmochelin-S4-Fe-III; D-Glycerate 2-phosphate; Ferrioxamine-B; Formamide; Tricarballylate; Trithionate; 4-Hydroxy-L-threonine; Membrane LPS mixture; Salmochelin-SX; 2-Aminoethylphosphonate; D-Tagatose; Isocitrate; Phosphoenolpyruvate; O-antigen-x20-core-oligosaccharide-lipid-A; Ferrioxamine-E-fe; Ferrioxamine-E; 2-3-dihydroxybenzoylserine trimer; Tetrathionate; Salmochelin-S4; Residual-atoms-of-reaction-DMBZIDSYN; Undecaprenyl diphosphate galactose-rhamnose-mannose-abequose-acetyl; Oxaloacetate; Salmochelin-S2; Salmochelin-S2-Fe-III; L Cystine; N Ribosylnicotinamide; Aminoimidazole-riboside; L-gulonate; 1-deoxy-D-xylulose; 3-Phospho-D-glycerate; Ferrioxamine-G-fe; 3 Nitrotyramine; 6 Aminopenicillanic acid; Ferrioxamine-G; 4 Hydroxyphenylacetic acid; Undecaprenyl diphosphate galactose-rhamnose-mannose-abequose; Penicillin G; Phenylacetic acid; Salicin; Diacetyl C4H6O2; Cellobiose; R R 2 3 Butanediol C4H10O2; Ribitol; D Galactosamine; Raffinose; Benzoate; O6 antigen x4 core oligosaccharide lipid A; 1,3-Propanediol; D Arabinose; D-Arabitol; Iron; KO-KDO-LIPID A; 3 Hydroxyphenylacetic acid.

Boundary reactions, extracellular space, both ways: CO2; Co2+; Copper; D-Glucose; H+; H2O; Potassium; Calcium; Magnesium; Cob(I)alamin; Manganese; Molybdate; Chloride; Sodium; Ammonium; Nickel; Fe2+; Zinc; O2; Iron (Fe3+); Phosphate; Selenate; Selenite; Sulfate; Tungstate.

Boundary reactions, extracellular space, closed by default: Chitobiose.